Pathway: glycerol degradation via glycerol kinase pathway
Organism: Methylorubrum extorquens (strain CM4 / NCIMB 13688) (Methylobacterium extorquens)

Class: Polyol metabolism

Sub-pathway: sn-glycerol 3-phosphate from glycerol
Step 1 of 1: Glycerol kinase, gene glpK (Mchl_4433), UniProt B7KN92, EC 2.7.1.30
  glycerol + ATP = sn-glycerol 3-phosphate + ADP + H(+) [RHEA:21644]
  Regulation: Inhibited by fructose 1,6-bisphosphate (FBP).
  Evidence for the pathway: by sequence model
